NRIP1: pathway-derived functional interactions
Reactome functional interaction network. Organism: Homo sapiens.

- NRIP1 acts on and is inhibited (-) by [activation, inhibition, same complex, shared input] HDAC3.
- NRIP1 acts on and is inhibited (-) by [activation, inhibition] NCOR1, NR1D1.
- NRIP1 is acted on by [activation] AKT1, MAPK1, MAPK3.
- NRIP1 is acted on by [catalysis] PIAS1, PIAS3.
- NRIP1 is functionally linked, without direction, to [same complex, shared input] EP300, ESR1, FOXA1, GATA3, HDAC1, NR1H2, NR1H3, PGR, PPARGC1A, RARA, RARB, RARG, RORA, RORB, RORC, RXRA, RXRB, RXRG, TLE3.
- NRIP1 is functionally linked, without direction, to [same reaction] AR, BMAL1, CLOCK, NPAS2, RAI1, SIRT1.
- NRIP1 is functionally linked, without direction, to [shared input] NCOR2, SUMO1, UBE2I.